Genome-scale metabolic model of Staphylococcus epidermidis ATCC 12228 (BioModels MODEL2012220002): sep00620
Organism: Staphylococcus epidermidis ATCC 12228
37 reactions and 45 genes.

reaction | equation | compartment | EC | gene rule | PMID
Acetoin dehydrogenase | CoA + NAD+ + R Acetoin => Acetaldehyde + Acetyl-CoA + H+ + NADH | cytosol | - | NP_763809.1 and NP_763810.1 and NP_763811.1 and NP_763920.1 | -
Acetaldehyde dehydrogenase (acetylating) | Acetaldehyde + CoA + NAD+ <=> Acetyl-CoA + H+ + NADH | cytosol | 1.2.1.10 | NP_764061.1 | -
Acetyl-CoA C-acetyltransferase | 2 Acetyl-CoA <=> Acetoacetyl-CoA + CoA | cytosol | 2.3.1.9 | NP_763901.1 or NP_765939.1 | -
Acetyl-CoA C-acyltransferase (butanoyl-CoA) (r) | Acetyl-CoA + Butanoyl-CoA <=> 3-Oxohexanoyl-CoA + CoA | cytosol | 2.3.1.16, 2.3.1.9 | NP_763901.1 or NP_765939.1 | -
Acetyl-CoA C-acyltransferase (hexanoyl-CoA) (r) | Acetyl-CoA + Hexanoyl-CoA (n-C6:0CoA) <=> 3-Oxooctanoyl-CoA + CoA | cytosol | 2.3.1.9 | NP_763901.1 | -
Acetyl-CoA C-acyltransferase (octanoyl-CoA) (r) | Acetyl-CoA + Octanoyl-CoA (n-C8:0CoA) <=> 3-Oxodecanoyl-CoA + CoA | cytosol | 2.3.1.16, 2.3.1.9 | NP_763901.1 | -
Acetyl-CoA C-acyltransferase (decanoyl-CoA) (r) | Acetyl-CoA + Decanoyl-CoA (n-C10:0CoA) <=> 3-Oxododecanoyl-CoA + CoA | cytosol | 2.3.1.9 | NP_763901.1 | -
Acetyl-CoA C-acyltransferase (dodecanoyl-CoA) (r) | Acetyl-CoA + Dodecanoyl-CoA (n-C12:0CoA) <=> 3-Oxotetradecanoyl-CoA + CoA | cytosol | 2.3.1.16, 2.3.1.9 | NP_763901.1 | -
Acetyl-CoA C-acyltransferase (tetradecanoyl-CoA) (r) | Acetyl-CoA + Tetradecanoyl-CoA (n-C14:0CoA) <=> 3-Oxohexadecanoyl-CoA + CoA | cytosol | 2.3.1.155, 2.3.1.16, 2.3.1.9 | NP_763901.1 | -
Acetyl-CoA carboxylase | Acetyl-CoA + ATP + Bicarbonate => ADP + H+ + Malonyl-CoA + Phosphate | cytosol | 6.4.1.2 | (NP_764762.1 and NP_764763.1 and NP_764930.1 and NP_764931.1) or (NP_764762.1 and NP_764844.1 and NP_764930.1 and NP_764931.1) or (NP_764763.1 and NP_764843.1 and NP_764930.1 and NP_764931.1) or (NP_764843.1 and NP_764844.1 and NP_764930.1 and NP_764931.1) | -
2-isopropylmalate synthase | 3-Methyl-2-oxobutanoate + Acetyl-CoA + H2O => 3-Carboxy-3-hydroxy-4-methylpentanoate + CoA + H+ | cytosol | 2.3.3.13 | NP_765213.1 | -
Phosphotransacetylase | Acetyl-CoA + Phosphate <=> Acetyl phosphate + CoA | cytosol | 2.3.1.8 | NP_763914.1 | -
Acetate kinase | Acetate + ATP <=> Acetyl phosphate + ADP | cytosol | 2.7.2.1, 2.7.2.15 | NP_764942.1 | -
Acylphosphatase (2) | Acetyl phosphate + H2O => Acetate + H+ + Phosphate | cytosol | 3.6.1.7 | NP_764642.1 | -
Acetyl-CoA synthetase | Acetate + ATP + CoA => Acetyl-CoA + AMP + Diphosphate | cytosol | 6.2.1.1 | NP_765716.1 | -
Alcohol dehydrogenase (ethanol) | Ethanol + NAD+ <=> Acetaldehyde + H+ + NADH | cytosol | 1.1.1.1, 1.1.1.71 | NP_763930.1 | -
Aldehyde dehydrogenase (acetaldehyde, NAD) | Acetaldehyde + H2O + NAD+ => Acetate + 2 H+ + NADH | cytosol | 1.2.1.3, 1.2.1.5 | NP_765158.1 and NP_765626.1 | -
Fumarase | Fumarate + H2O <=> L-Malate | cytosol | 4.2.1.2 | NP_765087.1 | -
Malate dehydrogenase (menaquinone 8 as acceptor) | L-Malate + Menaquinone 8 => Menaquinol 8 + Oxaloacetate | cytosol | - | NP_765713.1 | -
Phosphoenolpyruvate carboxykinase | ATP + Oxaloacetate => ADP + CO2 + Phosphoenolpyruvate | cytosol | 4.1.1.49 | NP_765014.1 | -
Pyruvate kinase | ADP + H+ + Phosphoenolpyruvate => ATP + Pyruvate | cytosol | 2.7.1.40 | NP_764928.1 | -
D-lactate dehydrogenase | H+ + NADH + Pyruvate => D-Lactate + NAD+ | cytosol | 1.1.1.28 | NP_765629.1 or NP_765676.1 | -
Lactate racemase | L-Lactate <=> D-Lactate | cytosol | 5.1.2.1 | NP_763929.1 | -
L-lactate dehydrogenase | L-Lactate + NAD+ <=> H+ + NADH + Pyruvate | cytosol | 1.1.1.27 | NP_765700.1 | -
Pyruvate dehydrogenase | CoA + NAD+ + Pyruvate => Acetyl-CoA + CO2 + NADH | cytosol | 1.2.1.-, 1.2.1.51, 1.2.4.1, 1.8.1.4, 2.3.1.12 | (NP_763632.1 and NP_764346.1) or (NP_764347.1 and NP_764348.1 and NP_764349.1) | -
Pyruvate formate lyase | CoA + Pyruvate => Acetyl-CoA + Formate | cytosol | 2.3.1.54 | NP_763769.1 or NP_763770.1 | -
Pyruvate oxidase | H2O + Pyruvate + Ubiquinone-8 => Acetate + CO2 + Ubiquinol-8 | cytosol | - | NP_765658.1 | -
Pyruvate Oxidase (2) | H+ + H2O + 1.5 O2 + Phosphate + Pyruvate => Acetyl phosphate + CO2 + 2 Hydrogen peroxide | cytosol | - | NP_765658.1 | -
Pyruvate,phosphate dikinase. | ATP + Phosphate + Pyruvate => AMP + H+ + Phosphoenolpyruvate + Diphosphate | cytosol | 2.7.9.1 | NP_765715.1 | -
Malic enzyme (NAD) | L-Malate + NAD+ => CO2 + NADH + Pyruvate | cytosol | 1.1.1.38, 1.1.1.39 | NP_764932.1 | -
Malate oxidase | L-Malate + O2 => Hydrogen peroxide + Oxaloacetate | cytosol | 1.1.5.4 | NP_763712.1 or NP_763821.1 | -
(S)-Malate:(acceptor) oxidoreductase | FAD + L-Malate => FADH2 + Oxaloacetate | cytosol | 1.1.5.4 | NP_763821.1 | -
Glycine-cleavage complex | NAD+ + Dihydrolipolprotein H2S2X => H+ + NADH + Lipoylprotein S2X | cytosol | 1.8.1.4 | NP_764349.1 or NP_764754.1 | -
2-oxoglutarate synthase (rev) | 2-Oxoglutarate + CoA + Oxidized ferredoxin => H+ + CO2 + Succinyl-CoA + Reduced ferredoxin | cytosol | 1.2.7.3 | NP_764522.1 and NP_764523.1 | -
Pyruvate dehydrogenase (dihydrolipoamide dehydrogenase) reversible | NAD+ + Dihydrolipoamide => H+ + NADH + Lipoamide | cytosol | 1.8.1.-, 1.8.1.4 | NP_764349.1 or NP_764754.1 | -
Succinate-semialdehyde dehydrogenase (NADP) | H2O + NADP+ + Succinic semialdehyde => 2 H+ + NADPH + Succinate | cytosol | 1.2.1.16, 1.2.1.79 | NP_765275.1 | -
Phosphate acetyltransferase | Phosphate + Propanoyl-CoA <=> Propanoyl phosphate + CoA | cytosol | 2.3.1.8, 2.3.1.222 | NP_763914.1 | -